Ortholog: lactaldehyde dehydrogenase
KEGG ortholog K19266
EC: 1.2.1.22

## Reactions catalysed
* (S)-Lactaldehyde + NAD+ + H2O <=> (S)-Lactate + NADH + H+ (R01446)

## Pathways
* Pyruvate metabolism (map00620)
* Metabolic pathways (map01100)
* Microbial metabolism in diverse environments (map01120)

## Functional classification
* Enzymes > 1. Oxidoreductases > 1.2  Acting on the aldehyde or oxo group of donors > 1.2.1  With NAD+ or NADP+ as acceptor > 1.2.1.22  lactaldehyde dehydrogenase

## Cross-references
* COG: COG1012
* GO: 0008911

## References
* Grochowski LL et al. Identification of lactaldehyde dehydrogenase in Methanocaldococcus jannaschii and its involvement in production of lactate for F420 biosynthesis. J Bacteriol 188:2836-44 (2006) doi:10.1128/JB.188.8.2836-2844.2006
